Organism: Paracoccus denitrificans PD1222
Source: CollecTF

Repressed targets (2):
- Pden_0597: site GAACAACCCGTGAAC at NC_008686.1:572375-572389, Beta-gal reporter assay, EMSA, Site directed mutagenesis, PMID 10217491
- Pden_2252: site GAACATCACAGGAAC at NC_008686.1:2255075-2255089, Beta-gal reporter assay, EMSA, Site directed mutagenesis, PMID 10217491

Regulon: LexA regulon
Regulator gene: A1B3Z0
